starch degradation locus of Staphylococcus xylosus (PUL0265)

Experimentally studied polysaccharide utilization locus (dbCAN-PUL).
Substrate: starch
Direction: degradation
Organism: Staphylococcus xylosus
Genome: X78853.1, 438-3103
Loci: CAA55408.1-CAA55409.1
Evidence: enzyme activity assay, gene deletion mutant and growth assay
PMID: 7730272
CAZyme families: GH13_31
Paper: Characterization of a genetic locus essential for maltose-maltotriose utilization in Staphylococcus xylosus. 7730272, J Bacteriol. 1995 May;177(9):2408-15. doi: 10.1128/jb.177.9.2408-2415.1995.

A genetic locus from Staphylococcus xylosus involved in maltose-maltotriose utilization has been characterized. The chromosomal region was identified by screening a genomic library of S. xylosus in Escherichia coli for sucrose hydrolase activity. Nucleotide sequence analysis yielded two open reading frames (malR and malA) encoding proteins of 37.7 and 62.5 kDa, respectively. MalR was found to be homologous to the LacI-GalR family of transcriptional regulators, and MalA showed high similarity to yeast alpha-1,4-glucosidases and bacterial alpha-1,6-glucosidases. Inactivation of malA in the genome of S. xylosus led to a maltose-maltotriose-negative phenotype. In cell extracts of the mutant, virtually no glucose release from maltose and short maltodextrins was detectable. Inactivation of malA in a sucrose-6-phosphate hydrolase-deficient S. xylosus strain resulted in the complete loss of the residual sucrose hydrolase activity. The MalA enzyme has a clear preference for maltose but is also able to release glucose from short maltosaccharides. It cannot cleave isomaltose. Therefore, malA encodes an alpha-1,4-glucosidase or maltase, which also liberates glucose from sucrose. Subcloning experiments indicated that malA does not possess its own promoter and is cotranscribed with malR. Its expression could not be stimulated when maltose was added to the growth medium. Chromosomal inactivation of malR led to reduced maltose utilization, although alpha-glucosidase activity in the malR mutant was slightly higher than in the wild type. In the mutant strain, maltose uptake was reduced and inducibility of the transport activity was partially lost. It seems that MalR participates in the regulation of the gene(s) for maltose transport and is needed for their full expression. Thus, the malRA genes constitute an essential genetic locus for maltosaccharide utilization in S. xylosus

Genes in order:

malR, 439-1452 (+): transcription factor, LacI,DBD-SUPERFAMILY + 0036955
malA, 1454-3103 (+): CAZyme, GH13_31